Operon: maeA to ywkB operon
Species: Bacillus subtilis 168
Database: SubtiWiki

Genes in order:
1. maeA (BSU_37050): NAD-dependent malate dehydrogenase
2. ywkB (BSU_37040): unknown

Activated by: malR
Sigma factor: sigA
